MNXR159253: 2-lysophosphatidylcholine O-acyl transferase (20:5(5Z,8Z,11Z,14Z,17Z)/14:0)

Reaction: 1-20:5(5Z,8Z,11Z,14Z,17Z)-2-lysophosphatidylcholine (MNXM1091654) + tetradecanoyl-CoA (MNXM1104283) = Phosphatidylcholine(20:5(5Z,8Z,11Z,14Z,17Z)/14:0) (MNXM1093793) + CoA (MNXM727276)
Not balanced or not checked.
Compounds:
- 1-20:5(5Z,8Z,11Z,14Z,17Z)-2-lysophosphatidylcholine (MNXM1091654; biggM:1agpc205)
- tetradecanoyl-CoA (MNXM1104283; chebi:57385), C35H58N7O17P3S, charge -4, SMILES CCCCCCCCCCCCCC(=O)SCCNC(=O)CCNC(=O)[C@H](O)C(C)(C)COP(=O)([O-])OP(=O)([O-])OC[C@H]1O[C@@H](N2C=NC3=C2N=CN=C3N)[C@H](O)[C@@H]1OP(=O)([O-])[O-]
- Phosphatidylcholine(20:5(5Z,8Z,11Z,14Z,17Z)/14:0) (MNXM1093793; biggM:pc205n3140)
- CoA (MNXM727276; chebi:57287), C21H32N7O16P3S, charge -4, SMILES CC(C)(COP(=O)([O-])OP(=O)([O-])OC[C@H]1O[C@@H](N2C=NC3=C2N=CN=C3N)[C@H](O)[C@@H]1OP(=O)([O-])[O-])[C@@H](O)C(=O)NCCC(=O)NCCS

The same reaction in each source database:
- BiGG LPCAT_EPA_MYRS_sn2_c (2-lysophosphatidylcholine O-acyl transferase (20:5(5Z,8Z,11Z,14Z,17Z)/14:0)): Coenzyme A + Phosphatidylcholine(20:5(5Z,8Z,11Z,14Z,17Z)/14:0) = Tetradecanoyl-CoA (n-C14:0CoA) + 1-20:5(5Z,8Z,11Z,14Z,17Z)-2-lysophosphatidylcholine
